Relations of Homo sapiens SKA3 in PhosphoSitePlus, through Pathway Commons

SKA3 has its phosphorylation controlled by CDK1 [PMID 16565220, 18669648, 19690332, 20860994, 21712546, 21983960 and 9 more].